MNXR147276: butanoyl-CoA:acetoacetate CoA-transferase

Reaction: acetoacetyl-CoA (MNXM1103802) + butanoate (MNXM458) = butanoyl-CoA (MNXM1104300) + acetoacetate (MNXM729595)
Mass and charge balanced.
Compounds:
- acetoacetyl-CoA (MNXM1103802; chebi:57286), C25H36N7O18P3S, charge -4, SMILES CC(=O)CC(=O)SCCNC(=O)CCNC(=O)[C@H](O)C(C)(C)COP(=O)([O-])OP(=O)([O-])OC[C@H]1O[C@@H](N2C=NC3=C2N=CN=C3N)[C@H](O)[C@@H]1OP(=O)([O-])[O-]
- butanoate (MNXM458; chebi:17968), C4H7O2, charge -1, SMILES CCCC(=O)[O-]
- butanoyl-CoA (MNXM1104300; chebi:57371), C25H38N7O17P3S, charge -4, SMILES CCCC(=O)SCCNC(=O)CCNC(=O)[C@H](O)C(C)(C)COP(=O)([O-])OP(=O)([O-])OC[C@H]1O[C@@H](N2C=NC3=C2N=CN=C3N)[C@H](O)[C@@H]1OP(=O)([O-])[O-]
- acetoacetate (MNXM729595; chebi:13705), C4H5O3, charge -1, SMILES CC(=O)CC(=O)[O-]
EC numbers: 2.8.3.9 (butyrate--acetoacetate CoA-transferase)

The same reaction in each source database:
- BiGG BUTCT2: Acetoacetyl-CoA + Butyrate (n-C4:0) = Acetoacetate + Butanoyl-CoA
- KEGG R01365 (butanoyl-CoA:acetoacetate CoA-transferase): Butanoyl-CoA + Acetoacetate <=> Butanoic acid + Acetoacetyl-CoA
- MetaCyc 2.8.3.9-RXN: butanoyl-CoA + acetoacetate <=> butanoate + acetoacetyl-CoA
- Rhea 12961: acetoacetate + butanoyl-CoA = acetoacetyl-CoA + butanoate
- SABIO-RK 1567: Butanoyl-CoA + Acetoacetate = Butanoate + Acetoacetyl-CoA
- ModelSEED rxn00994 (Butanoyl-CoA:acetoacetate CoA-transferase; R01365; butanoyl-CoA:acetoacetate CoA-transferase; butyrate-acetoacetate CoA-transferase; butyryl coenzyme A-acetoacetate coenzyme A-transferase; butyryl-CoA-acetoacetate CoA-transferase): Butyryl-CoA + Acetoacetate = Butyrate + Acetoacetyl-CoA
- VMH BCOAACT: Acetoacetate + Butanoyl-CoA => Acetoacetyl-CoA + Butyrate
